RHEA:55052: pentanoyl-CoA + H2O = pentanoate + CoA + H(+)

Participants:
- pentanoyl-CoA [pentanoyl-CoA(4−)]: CHEBI:57389; formula C26H40N7O17P3S, charge -4; SMILES CCCCC(=O)SCCNC(=O)CCNC(=O)[C@H](O)C(C)(C)COP(=O)([O-])OP(=O)([O-])OC[C@H]1O[C@@H](n2cnc3c(N)ncnc32)[C@H](O)[C@@H]1OP(=O)([O-])[O-]
- H2O [water]: CHEBI:15377; formula H2O, charge 0; SMILES O
- pentanoate [valerate]: CHEBI:31011; formula C5H9O2, charge -1; SMILES CCCCC(=O)[O-]
- CoA [coenzyme A(4−)]: CHEBI:57287; formula C21H32N7O16P3S, charge -4; SMILES CC(C)(COP(=O)([O-])OP(=O)([O-])OC[C@H]1O[C@@H](n2cnc3c(N)ncnc32)[C@H](O)[C@@H]1OP(=O)([O-])[O-])[C@@H](O)C(=O)NCCC(=O)NCCS
- H(+) [hydron]: CHEBI:15378; formula H, charge 1; SMILES [H+]
Reaction SMILES (left to right): CCCCC(=O)SCCNC(=O)CCNC(=O)[C@H](O)C(C)(C)COP(=O)([O-])OP(=O)([O-])OC[C@H]1O[C@@H](N2C=NC3=C2N=CN=C3N)[C@H](O)[C@@H]1OP(=O)([O-])[O-].[H]O[H]>>CCCCC(=O)[O-].CC(C)(COP(=O)([O-])OP(=O)([O-])OC[C@H]1O[C@@H](N2C=NC3=C2N=CN=C3N)[C@H](O)[C@@H]1OP(=O)([O-])[O-])[C@@H](O)C(=O)NCCC(=O)NCCS.[H+]
Status: approved, chemically balanced.
Gene Ontology function: GO:0141126 short-chain fatty acyl-CoA hydrolase activity
Specific form of: a short-chain fatty acyl-CoA + H2O = a short-chain fatty acid + CoA + H(+) (RHEA:68180)

Enzymes curated in Swiss-Prot (2 proteins, 2 organisms):
- Escherichia coli (strain K12): tesB, Acyl-CoA thioesterase 2 (P0AGG2; physiological direction left-to-right; experimental; PMID:24271180)
- Escherichia coli O157:H7: tesB, Acyl-CoA thioesterase 2 (P0AGG3; physiological direction left-to-right; by similarity)

Literature: PMID:24271180
